MGST3 (microsomal glutathione S-transferase 3)
Signalling relations curated in SPIKE. Organism: Homo sapiens.

- Interacts with: F10 (IP) [PMID 16169070]